Peptidoglycan recycling in Salmonella schwarzengrund (strain CVM19633)

Class: Cell wall biogenesis

Member: Anhydro-N-acetylmuramic acid kinase, gene anmK (SeSA_A1543), UniProt B4TV05, EC 2.7.1.170
  1,6-anhydro-N-acetyl-beta-muramate + ATP + H2O = N-acetyl-D-muramate 6-phosphate + ADP + H(+) [RHEA:24952]
  Function: Catalyzes the specific phosphorylation of 1,6-anhydro-N-acetylmuramic acid (anhMurNAc) with the simultaneous cleavage of the 1,6-anhydro ring, generating MurNAc-6-P. Is required for the utilization of anhMurNAc either imported from the medium or derived from its own cell wall murein, and thus plays a role in cell wall recycling.
  Evidence for the pathway: by sequence model
Member: N-acetylmuramic acid 6-phosphate etherase, gene murQ (SeSA_A2814), UniProt B4TS04, EC 4.2.1.126
  N-acetyl-D-muramate 6-phosphate + H2O = N-acetyl-D-glucosamine 6-phosphate + (R)-lactate [RHEA:26410]
  Evidence for the pathway: by sequence model
Member: N-acetyl-D-glucosamine kinase, gene nagK (SeSA_A1297), UniProt B4TTJ1, EC 2.7.1.59
  N-acetyl-D-glucosamine + ATP = N-acetyl-D-glucosamine 6-phosphate + ADP + H(+) [RHEA:17417]
  Function: Catalyzes the phosphorylation of N-acetyl-D-glucosamine (GlcNAc) derived from cell-wall degradation, yielding GlcNAc-6-P.
  Evidence for the pathway: by sequence model
Member: Beta-hexosaminidase, gene nagZ (SeSA_A1285), UniProt B4TTH9, EC 3.2.1.52
  Hydrolysis of terminal non-reducing N-acetyl-D-hexosamine residues in N-acetyl-beta-D-hexosaminides.
  Location: Cytoplasm
  Function: Plays a role in peptidoglycan recycling by cleaving the terminal beta-1,4-linked N-acetylglucosamine (GlcNAc) from peptide-linked peptidoglycan fragments, giving rise to free GlcNAc, anhydro-N-acetylmuramic acid and anhydro-N-acetylmuramic acid-linked peptides.
  Evidence for the pathway: by sequence model
